EC 3.4.22.34: Legumain (BRENDA) (part 3 of 8)
Reaction: hydrolysis of proteins and small molecule substrates at -Asn-/-Xaa- bonds

Protein in Schistosoma mansoni: 2 recombinant isoforms Sm32 and N197CSm32 [Mathieu 2002]; P09841, c197 Sm32 (Q9NFY9) (P09841: from infected mice and humans; c197 Sm32 (Q9NFY9): fragment; from infected mice and humans) [Brindley 2004]; P09841 (product of the SmAE gene) [Krautz-Peterson 2008]; studied in [Goetz 2008, Ovat 2009]; P09841 [Dall 2016]
Reaction and mechanism in Schistosoma mansoni: hydrolysis of proteins and small molecule substrates at -Asn-/-Xaa- bonds (active site His151) [Brindley 2004]; hydrolysis of proteins and small molecule substrates at -Asn-/-Xaa- bonds (active site His151 and Cys197) [Brindley 2004]
Natural substrates and products in Schistosoma mansoni: protein + H2O -> peptides [Mathieu 2002]; Hemoglobin + H2O -> ? (the enzyme is involved in host hemoglobin degradation) [Brindley 2004]; no pivotal role for cathepsin B1 activation in vivo [Krautz-Peterson 2008]
Substrates and products in Schistosoma mansoni: acetyl-Pro-Thr-Asn-4-methylcoumarin-7-amide + H2O -> acetyl-Pro-Thr-Asn + 7-amino-4-methylcoumarin [Mathieu 2002]; acetyl-Thr-Ala-Asn-4-methylcoumarin-7-amide + H2O -> acetyl-Thr-Ala-Asn + 7-amino-4-methylcoumarin [Mathieu 2002]; benzyloxycarbonyl-Ala-Ala-Asn-4-methylcoumarin-7-amide + H2O -> benzyloxycarbonyl-Ala-Ala-Asn + 7-amino-4-methylcoumarin [Mathieu 2002]; cathepsin B proform + H2O -> activated cathepsin B (cleavage at the sequence Asp-Trp-Asn-Val-Ile-Pro, cleavage site between Asn and Val, between the prodomain and the mature regions of the protein, activation of the substrate, recombinant substrate from Schistosoma mansoni) [Mathieu 2002]; no activity with acetyl-Phe-Tyr-Asn-4-methylcoumarin-7-amide [Mathieu 2002]; Hemoglobin + H2O -> ? (the recombinant beta-galactosidase fusion enzyme shows hemoglobinase activity) [Brindley 2004]; the enzyme strictly requires Asn at P1, and prefers Ala, Thr, Val, Asn in descending order at P2, and Thr, Ala, Val, and Ile at P3, overview [Brindley 2004]; Z-Ala-Ala-Asn-7-amido-4-methylcoumarin + H2O -> Z-Ala-Ala-Asn + 7-amino-4-methylcoumarin [Brindley 2004]; Z-Ala-Pro-Asn-7-amido-4-methylcoumarin + H2O -> Z-Ala-Pro-Asn + 7-amino-4-methylcoumarin [Brindley 2004]; Z-Ala-Ser-Asn-7-amido-4-methylcoumarin + H2O -> Z-Ala-Ser-Asn + 7-amino-4-methylcoumarin [Brindley 2004]; analysis of in vivo processing activity of schistosome legumain to convert cathepsin B1 into its active form, no essential role for cathepsin B1 activation in vivo determined [Krautz-Peterson 2008]; Cbz-Ala-Ala-Asn-7-amido-4-methylcoumarin + H2O -> Cbz-Ala-Ala-Asn + 7-amino-4-methylcoumarin [Goetz 2008]; Cbz-Ala-Ala-azaAsn-7-amido-4-methyl-coumarin + H2O -> ? [Ovat 2009]; Bovine serum albumin + H2O -> ? [Dall 2016]; Hemoglobin + H2O -> ? [Dall 2016]; ideal cleavage sequence: Thr-Ala-Asn (P3-P2-P1) [Dall 2016]; prolegumain + H2O -> ? [Dall 2016]; Schistosoma cathepsin B + H2O -> ? [Dall 2016]
Metals and ions in Schistosoma mansoni: no effect by DTT [Brindley 2004]
Inhibitors (-) in Schistosoma mansoni: E64 (slight inhibition at 1 mM) [Brindley 2004]; iodoacetamide [Brindley 2004]; leupeptin (slight inhibition at 1 mM) [Brindley 2004]; no inhibition by Z-Phe-Ala-CHN2 and 1,10-phenanthroline [Brindley 2004]; N-ethylmaleimide [Brindley 2004]; N-[(2S)-1-{2-(2-amino-2-oxoethyl)-2-[(2E)-4-oxo-4-phenylbut-2-enoyl]hydrazinyl}-1-oxopropan-2-yl]-N2-[(benzyloxy)carbonyl]-L-alaninamide [Goetz 2008]; N-[(2S)-1-{2-(2-amino-2-oxoethyl)-2-[(2E,4E)-hexa-2,4-dienoyl]hydrazinyl}-1-oxopropan-2-yl]-N2-[(benzyloxy)carbonyl]-L-alaninamide [Goetz 2008]; N2-(N-benzyloxycarbonylalanylalanyl)-N1-carbamoylmethyl-N1-trans-(3-(1,3-dihydroisoindol-2-ylcarbonyl)propenoyl)hydrazine [Goetz 2008]; N2-(N-benzyloxycarbonylalanylalanyl)-N1-carbamoylmethyl-N1-trans-(3-(1-piperidylcarbonyl)propenoyl)hydrazine [Goetz 2008]; N2-(N-benzyloxycarbonylalanylalanyl)-N1-carbamoylmethyl-N1-trans-(3-(2,3-dihydroindol-1-ylcarbonyl)propenoyl)hydrazine [Goetz 2008]; N2-(N-benzyloxycarbonylalanylalanyl)-N1-carbamoylmethyl-N1-trans-(3-(2-furyl)propenoyl)hydrazine [Goetz 2008]; N2-(N-benzyloxycarbonylalanylalanyl)-N1-carbamoylmethyl-N1-trans-(3-(3,4-dihydro-1H-quinolin-2-ylcarbonyl)propenoyl)hydrazine [Goetz 2008]; N2-(N-benzyloxycarbonylalanylalanyl)-N1-carbamoylmethyl-N1-trans-(3-(3,4-dihydro-2H-quinolin-1-ylcarbonyl)propenoyl)hydrazine [Goetz 2008]; N2-(N-benzyloxycarbonylalanylalanyl)-N1-carbamoylmethyl-N1-trans-(3-(3-pyridyl)propenoyl)hydrazine [Goetz 2008]; N2-(N-benzyloxycarbonylalanylalanyl)-N1-carbamoylmethyl-N1-trans-(3-(4-fluorobenzyl)carbamoylpropenoyl)hydrazine [Goetz 2008]; N2-(N-benzyloxycarbonylalanylalanyl)-N1-carbamoylmethyl-N1-trans-(3-(4-phenyl-5,6-dihydro-2H-pyridin-1-ylcarbonyl)propenoyl)hydrazine [Goetz 2008]; N2-(N-benzyloxycarbonylalanylalanyl)-N1-carbamoylmethyl-N1-trans-(3-(methyl-1-naphthylmethylcarbamoyl)propenoyl)hydrazine [Goetz 2008]; N2-(N-benzyloxycarbonylalanylalanyl)-N1-carbamoylmethyl-N1-trans-(3-(methylphenethylcarbamoyl)propenoyl)hydrazine [Goetz 2008]; N2-(N-benzyloxycarbonylalanylalanyl)-N1-carbamoylmethyl-N1-trans-(3-(methylphenylcarbamoyl)propenoyl)hydrazine [Goetz 2008]; N2-(N-benzyloxycarbonylalanylalanyl)-N1-carbamoylmethyl-N1-trans-(3-benzylcarbamoylpropenoyl)hydrazine [Goetz 2008]; N2-(N-benzyloxycarbonylalanylalanyl)-N1-carbamoylmethyl-N1-trans-(3-benzylmethylcarbamoylpropenoyl)hydrazine [Goetz 2008]; N2-(N-benzyloxycarbonylalanylalanyl)-N1-carbamoylmethyl-N1-trans-(3-bis-(2-furylmethyl)carbamoylpropenoyl)hydrazine [Goetz 2008]
Inhibitors (-) in Schistosoma mansoni: N2-(N-benzyloxycarbonylalanylalanyl)-N1-carbamoylmethyl-N1-trans-(3-dibenzylcarbamoylpropenoyl)hydrazine [Goetz 2008]; N2-(N-benzyloxycarbonylalanylalanyl)-N1-carbamoylmethyl-N1-trans-(3-dibutylcarbamoylpropenoyl)hydrazine [Goetz 2008]; N2-(N-benzyloxycarbonylalanylalanyl)-N1-carbamoylmethyl-N1-trans-(3-diethylcarbamoylpropenoyl)hydrazine [Goetz 2008]; N2-(N-benzyloxycarbonylalanylalanyl)-N1-carbamoylmethyl-N1-trans-(3-ethoxycarbonylpropenoyl)hydrazine [Goetz 2008]; N2-(N-benzyloxycarbonylalanylalanyl)-N1-carbamoylmethyl-N1-trans-(3-phenethylcarbamoylpropenoyl)hydrazine [Goetz 2008]; N2-(N-benzyloxycarbonylalanylalanyl)-N1-carbamoylmethyl-N1-trans-(3-phenylbenzylcarbamoylpropenoyl)hydrazine [Goetz 2008]; N2-(N-benzyloxycarbonylalanylalanyl)-N1-carbamoylmethyl-N1-trans-(3-phenylcarbamoylpropenoyl)hydrazine [Goetz 2008]; N2-(N-benzyloxycarbonylalanylalanyl)-N1-carbamoylmethyl-N1-trans-3-(N-methyl-N-(1-(N-methyl-N-phenethylcarbamoyl)phenylethyl)carbamoylpropenoyl)hydrazine [Goetz 2008]; N2-(N-benzyloxycarbonylalanylalanyl)-N1-trans-(3-benzyl(4-fluorobenzyl)carbamoylpropenoyl)-N1-carbamoylmethylhydrazine [Goetz 2008]; N2-(N-benzyloxycarbonylalanylalanyl)-N1-trans-(3-benzyl-1-naphthylmethylcarbamoylpropenoyl)-N1-carbamoylmethylhydrazine [Goetz 2008]; N2-(N-benzyloxycarbonylalanylalanyl)-N1-trans-(3-benzyl-2-naphthylmethylcarbamoylpropenoyl)-N1-carbamoylmethylhydrazine [Goetz 2008]; N2-(N-benzyloxycarbonylalanylalanyl)-N1-trans-(3-benzyloxycarbonylpropenoyl)-N1-carbamoylmethylhydrazine [Goetz 2008]; N2-(N-biotinylalanylalanyl)-N1-carbamoylmethyl-N1-trans-(3-ethoxycarbonylpropenoyl)hydrazine [Goetz 2008]; Boc-Piz-Ala-Ala-azaAsn-CH=CH-CON(Bzl)2 [Ovat 2009]; Boc-Piz-Ala-Ala-azaAsn-CH=CH-CON(CH2-1-naphthyl)2 [Ovat 2009]; Boc-Piz-Ala-Ala-azaAsn-CH=CH-CON(CH3)CH2-1-naphthyl [Ovat 2009]; Boc-Piz-Ala-Ala-azaAsn-CH=CH-COOBzl [Ovat 2009]; Boc-Piz-Ala-Ala-azaAsn-CH=CH-COOEt [Ovat 2009]; Boc-Piz-Ala-Ala-azaAsn-EP(S,S)-CON(Bzl)2 [Ovat 2009]; Cbz-Ala-Ala-azaAsn-CH=CH-COOEt [Ovat 2009]; Cbz-Ala-Ile-azaAsn-CH=CH-COOEt [Ovat 2009]; Cbz-Ala-Val-azaAsn-CH=CH-CO-tetrahydroquinoline [Ovat 2009]; Cbz-Ala-Val-azaAsn-CH=CH-CONHCH2-1-naphthyl [Ovat 2009]; Cbz-Ala-Val-azaAsn-CH=CH-COOEt [Ovat 2009]; Cbz-Piz-Ala-Ala-azaAsn-CH=CH-CON(CH2-1-naphthyl)2 [Ovat 2009]; Cbz-Piz-Ala-Ala-azaAsn-CH=CH-CON(CH3)CH2-1-naphthyl [Ovat 2009]; Cbz-Piz-Ala-Ala-azaAsn-CH=CH-COOEt [Ovat 2009]; Cbz-Piz-Ala-azaAsn-CH=CH-CO-tetrahydroisoquinoline [Ovat 2009]; Cbz-Piz-Ala-azaAsn-CH=CH-CO-tetrahydroquinoline [Ovat 2009]
Inhibitors (-) in Schistosoma mansoni: Mu-Ala-Ala-azaAsn-CH=CH-CO-tetrahydroisoquinoline [Ovat 2009]; Mu-Ala-Ala-azaAsn-CH=CH-CON(CH2-1-naphthyl)2 [Ovat 2009]; Mu-Ala-Ala-azaAsn-CH=CH-CONHCH2CH2CH2Ph [Ovat 2009]; Mu-Ala-Ala-azaAsn-CH=CH-COOEt [Ovat 2009]; Mu-Ala-Ala-azaAsn-EP(S,S)-CON(Bzl)2 [Ovat 2009]; Mu-Ala-Ala-azaAsn-EP(S,S)-CONHCH2-1-naphthyl [Ovat 2009]; Mu-Ala-azaAsn-CH=CH-CO-tetrahydroisoquinoline [Ovat 2009]; Pip-Ala-Ala-azaAsn-CH=CH-CON(Bzl)-CH2-1-naphthyl [Ovat 2009]; Pip-Ala-Ala-azaAsn-CH=CH-CON(Bzl)2 [Ovat 2009]; Pip-Ala-Ala-azaAsn-CH=CH-CON(CH2-1-naphthyl)2 [Ovat 2009]; Pip-Ala-Ala-azaAsn-CH=CH-CONHCH2CH2Ph [Ovat 2009]; Pip-Ala-Ala-azaAsn-CH=CH-COOEt [Ovat 2009]; Pip-Ala-Ala-azaAsn-EP(S,S)-CON(Bzl)2 [Ovat 2009]; Pip-Ala-Ala-azaAsn-EP(S,S)-CONHCH2-1-naphthyl [Ovat 2009]; Pip-Ala-Ala-azaAsn-EP(S,S)-COOEt [Ovat 2009]; Pip-Ala-azaAsn-CH=CH-CO-tetrahydroisoquinoline [Ovat 2009]; Piz-Ala-Ala-azaAsn-CH=CH-CON(Bzl)2 [Ovat 2009]; Piz-Ala-Ala-azaAsn-CH=CH-CON(CH2-1-naphthyl)2 [Ovat 2009]; Piz-Ala-Ala-azaAsn-CH=CH-CON(CH3)CH2-1-naphthyl [Ovat 2009]; Piz-Ala-Ala-azaAsn-CH=CH-COOBzl [Ovat 2009]; Piz-Ala-Ala-azaAsn-CH=CH-COOEt [Ovat 2009]; Piz-Ala-Ala-azaAsn-EP(S,S)-CON(Bzl)2 [Ovat 2009]; the enzyme is not inhibited by the broad spectrum cysteine protease inhibitors E-64, PMSF nor by the aspartate protease inhibitor pepstatin A [Dall 2016]
IC50 in Schistosoma mansoni: for N2-(N-benzyloxycarbonylalanylalanyl)-N1-carbamoylmethyl-N1-trans-(3-(3-pyridyl)propenoyl)hydrazine (IC50 is above 0.002 mM, in 0.1 M citrate phosphate, 4 mM dithiothreitol, pH 6.8, 0.01 mM Cbz-Ala-Ala-Asn-7-amido-4-methylcoumarin as substrate) [Goetz 2008]; for N2-(N-benzyloxycarbonylalanylalanyl)-N1-carbamoylmethyl-N1-trans-(3-(2-furyl)propenoyl)hydrazine (IC50 is above 0.002 mM, in 0.1 M citrate phosphate, 4 mM dithiothreitol, pH 6.8, 0.01 mM Cbz-Ala-Ala-Asn-7-amido-4-methylcoumarin as substrate) [Goetz 2008]; for N2-(N-benzyloxycarbonylalanylalanyl)-N1-carbamoylmethyl-N1-trans-(3-diethylcarbamoylpropenoyl)hydrazine (no inhibition after 20 min of preincubation with inhibitor in 0.1 M citrate phosphate, 4 mM dithiothreitol, pH 6.8, 0.01 mM Cbz-Ala-Ala-Asn-7-amido-4-methylcoumarin as substrate) [Goetz 2008]; for N-[(2S)-1-{2-(2-amino-2-oxoethyl)-2-[(2E)-4-oxo-4-phenylbut-2-enoyl]hydrazinyl}-1-oxopropan-2-yl]-N2-[(benzyloxy)carbonyl]-L-alaninamide (no inhibition after 20 min of preincubation with inhibitor in 0.1 M citrate phosphate, 4 mM dithiothreitol, pH 6.8, 0.01 mM Cbz-Ala-Ala-Asn-7-amido-4-methylcoumarin as substrate) [Goetz 2008]; for N-[(2S)-1-{2-(2-amino-2-oxoethyl)-2-[(2E,4E)-hexa-2,4-dienoyl]hydrazinyl}-1-oxopropan-2-yl]-N2-[(benzyloxy)carbonyl]-L-alaninamide (no inhibition after 20 min of preincubation with inhibitor in 0.1 M citrate phosphate, 4 mM dithiothreitol, pH 6.8, 0.01 mM Cbz-Ala-Ala-Asn-7-amido-4-methylcoumarin as substrate) [Goetz 2008]; 0.00001 mM for N2-(N-biotinylalanylalanyl)-N1-carbamoylmethyl-N1-trans-(3-ethoxycarbonylpropenoyl)hydrazine (in 0.1 M citrate phosphate, 4 mM dithiothreitol, pH 6.8, 0.01 mM Cbz-Ala-Ala-Asn-7-amido-4-methylcoumarin as substrate) [Goetz 2008]; 0.000031 mM for N2-(N-benzyloxycarbonylalanylalanyl)-N1-carbamoylmethyl-N1-trans-(3-ethoxycarbonylpropenoyl)hydrazine (in 0.1 M citrate phosphate, 4 mM dithiothreitol, pH 6.8, 0.01 mM Cbz-Ala-Ala-Asn-7-amido-4-methylcoumarin as substrate) [Goetz 2008]; 0.000035 mM for N2-(N-benzyloxycarbonylalanylalanyl)-N1-carbamoylmethyl-N1-trans-(3-(methyl-1-naphthylmethylcarbamoyl)propenoyl)hydrazine (in 0.1 M citrate phosphate, 4 mM dithiothreitol, pH 6.8, 0.01 mM Cbz-Ala-Ala-Asn-7-amido-4-methylcoumarin as substrate) [Goetz 2008]; 0.000038 mM for N2-(N-benzyloxycarbonylalanylalanyl)-N1-trans-(3-benzyloxycarbonylpropenoyl)-N1-carbamoylmethylhydrazine (in 0.1 M citrate phosphate, 4 mM dithiothreitol, pH 6.8, 0.01 mM Cbz-Ala-Ala-Asn-7-amido-4-methylcoumarin as substrate) [Goetz 2008]
IC50 in Schistosoma mansoni: 0.000045 mM for N2-(N-benzyloxycarbonylalanylalanyl)-N1-carbamoylmethyl-N1-trans-(3-dibenzylcarbamoylpropenoyl)hydrazine (in 0.1 M citrate phosphate, 4 mM dithiothreitol, pH 6.8, 0.01 mM Cbz-Ala-Ala-Asn-7-amido-4-methylcoumarin as substrate) [Goetz 2008]; 0.000055 mM for N2-(N-benzyloxycarbonylalanylalanyl)-N1-carbamoylmethyl-N1-trans-(3-benzylmethylcarbamoylpropenoyl)hydrazine (in 0.1 M citrate phosphate, 4 mM dithiothreitol, pH 6.8, 0.01 mM Cbz-Ala-Ala-Asn-7-amido-4-methylcoumarin as substrate) [Goetz 2008]; 0.00006 mM for N2-(N-benzyloxycarbonylalanylalanyl)-N1-carbamoylmethyl-N1-trans-(3-(methylphenylcarbamoyl)propenoyl)hydrazine (in 0.1 M citrate phosphate, 4 mM dithiothreitol, pH 6.8, 0.01 mM Cbz-Ala-Ala-Asn-7-amido-4-methylcoumarin as substrate) [Goetz 2008]; 0.00006 mM for N2-(N-benzyloxycarbonylalanylalanyl)-N1-trans-(3-benzyl(4-fluorobenzyl)carbamoylpropenoyl)-N1-carbamoylmethylhydrazine (in 0.1 M citrate phosphate, 4 mM dithiothreitol, pH 6.8, 0.01 mM Cbz-Ala-Ala-Asn-7-amido-4-methylcoumarin as substrate) [Goetz 2008]; 0.000062 mM for N2-(N-benzyloxycarbonylalanylalanyl)-N1-trans-(3-benzyl-1-naphthylmethylcarbamoylpropenoyl)-N1-carbamoylmethylhydrazine (in 0.1 M citrate phosphate, 4 mM dithiothreitol, pH 6.8, 0.01 mM Cbz-Ala-Ala-Asn-7-amido-4-methylcoumarin as substrate) [Goetz 2008]; 0.00007 mM for N2-(N-benzyloxycarbonylalanylalanyl)-N1-carbamoylmethyl-N1-trans-(3-phenylbenzylcarbamoylpropenoyl)hydrazine (in 0.1 M citrate phosphate, 4 mM dithiothreitol, pH 6.8, 0.01 mM Cbz-Ala-Ala-Asn-7-amido-4-methylcoumarin as substrate) [Goetz 2008]; 0.00007 mM for N2-(N-benzyloxycarbonylalanylalanyl)-N1-trans-(3-benzyl-2-naphthylmethylcarbamoylpropenoyl)-N1-carbamoylmethylhydrazine (in 0.1 M citrate phosphate, 4 mM dithiothreitol, pH 6.8, 0.01 mM Cbz-Ala-Ala-Asn-7-amido-4-methylcoumarin as substrate) [Goetz 2008]; 0.00007 mM for N2-(N-benzyloxycarbonylalanylalanyl)-N1-carbamoylmethyl-N1-trans-(3-(3,4-dihydro-2H-quinolin-1-ylcarbonyl)propenoyl)hydrazine (in 0.1 M citrate phosphate, 4 mM dithiothreitol, pH 6.8, 0.01 mM Cbz-Ala-Ala-Asn-7-amido-4-methylcoumarin as substrate) [Goetz 2008]; 0.00007 mM for N2-(N-benzyloxycarbonylalanylalanyl)-N1-carbamoylmethyl-N1-trans-(3-(2,3-dihydroindol-1-ylcarbonyl)propenoyl)hydrazine (in 0.1 M citrate phosphate, 4 mM dithiothreitol, pH 6.8, 0.01 mM Cbz-Ala-Ala-Asn-7-amido-4-methylcoumarin as substrate) [Goetz 2008]; 0.00009 mM for N2-(N-benzyloxycarbonylalanylalanyl)-N1-carbamoylmethyl-N1-trans-(3-dibenzylcarbamoylpropenoyl)hydrazine (in 0.1 M citrate phosphate, 4 mM dithiothreitol, pH 6.8, 0.01 mM Cbz-Ala-Ala-Asn-7-amido-4-methylcoumarin as substrate) [Goetz 2008]
IC50 in Schistosoma mansoni: 0.0002 mM for N2-(N-benzyloxycarbonylalanylalanyl)-N1-carbamoylmethyl-N1-trans-(3-(3,4-dihydro-1H-quinolin-2-ylcarbonyl)propenoyl)hydrazine (in 0.1 M citrate phosphate, 4 mM dithiothreitol, pH 6.8, 0.01 mM Cbz-Ala-Ala-Asn-7-amido-4-methylcoumarin as substrate) [Goetz 2008]; 0.0003 mM for N2-(N-benzyloxycarbonylalanylalanyl)-N1-carbamoylmethyl-N1-trans-(3-(1,3-dihydroisoindol-2-ylcarbonyl)propenoyl)hydrazine (in 0.1 M citrate phosphate, 4 mM dithiothreitol, pH 6.8, 0.01 mM Cbz-Ala-Ala-Asn-7-amido-4-methylcoumarin as substrate) [Goetz 2008]; 0.00055 mM for N2-(N-benzyloxycarbonylalanylalanyl)-N1-carbamoylmethyl-N1-trans-(3-dibutylcarbamoylpropenoyl)hydrazine (in 0.1 M citrate phosphate, 4 mM dithiothreitol, pH 6.8, 0.01 mM Cbz-Ala-Ala-Asn-7-amido-4-methylcoumarin as substrate) [Goetz 2008]; 0.0006 mM for N2-(N-benzyloxycarbonylalanylalanyl)-N1-carbamoylmethyl-N1-trans-(3-phenethylcarbamoylpropenoyl)hydrazine (in 0.1 M citrate phosphate, 4 mM dithiothreitol, pH 6.8, 0.01 mM Cbz-Ala-Ala-Asn-7-amido-4-methylcoumarin as substrate) [Goetz 2008]; 0.0006 mM for N2-(N-benzyloxycarbonylalanylalanyl)-N1-carbamoylmethyl-N1-trans-(3-(methylphenethylcarbamoyl)propenoyl)hydrazine (in 0.1 M citrate phosphate, 4 mM dithiothreitol, pH 6.8, 0.01 mM Cbz-Ala-Ala-Asn-7-amido-4-methylcoumarin as substrate) [Goetz 2008]; 0.0007 mM for N2-(N-benzyloxycarbonylalanylalanyl)-N1-carbamoylmethyl-N1-trans-(3-phenylcarbamoylpropenoyl)hydrazine (in 0.1 M citrate phosphate, 4 mM dithiothreitol, pH 6.8, 0.01 mM Cbz-Ala-Ala-Asn-7-amido-4-methylcoumarin as substrate) [Goetz 2008]; 0.00075 mM for N2-(N-benzyloxycarbonylalanylalanyl)-N1-carbamoylmethyl-N1-trans-(3-(4-phenyl-5,6-dihydro-2H-pyridin-1-ylcarbonyl)propenoyl)hydrazine (in 0.1 M citrate phosphate, 4 mM dithiothreitol, pH 6.8, 0.01 mM Cbz-Ala-Ala-Asn-7-amido-4-methylcoumarin as substrate) [Goetz 2008]; 0.00075 mM for N2-(N-benzyloxycarbonylalanylalanyl)-N1-carbamoylmethyl-N1-trans-3-(N-methyl-N-(1-(N-methyl-N-phenethylcarbamoyl)phenylethyl)carbamoylpropenoyl)hydrazine (in 0.1 M citrate phosphate, 4 mM dithiothreitol, pH 6.8, 0.01 mM Cbz-Ala-Ala-Asn-7-amido-4-methylcoumarin as substrate) [Goetz 2008]; 0.0008 mM for N2-(N-benzyloxycarbonylalanylalanyl)-N1-carbamoylmethyl-N1-trans-(3-(4-fluorobenzyl)carbamoylpropenoyl)hydrazine (in 0.1 M citrate phosphate, 4 mM dithiothreitol, pH 6.8, 0.01 mM Cbz-Ala-Ala-Asn-7-amido-4-methylcoumarin as substrate) [Goetz 2008]; 0.0009 mM for N2-(N-benzyloxycarbonylalanylalanyl)-N1-carbamoylmethyl-N1-trans-(3-bis-(2-furylmethyl)carbamoylpropenoyl)hydrazine (in 0.1 M citrate phosphate, 4 mM dithiothreitol, pH 6.8, 0.01 mM Cbz-Ala-Ala-Asn-7-amido-4-methylcoumarin as substrate) [Goetz 2008]
IC50 in Schistosoma mansoni: 0.001 mM for N2-(N-benzyloxycarbonylalanylalanyl)-N1-carbamoylmethyl-N1-trans-(3-benzylcarbamoylpropenoyl)hydrazine (in 0.1 M citrate phosphate, 4 mM dithiothreitol, pH 6.8, 0.01 mM Cbz-Ala-Ala-Asn-7-amido-4-methylcoumarin as substrate) [Goetz 2008]; 0.001 mM for N2-(N-benzyloxycarbonylalanylalanyl)-N1-carbamoylmethyl-N1-trans-(3-(1-piperidylcarbonyl)propenoyl)hydrazine (in 0.1 M citrate phosphate, 4 mM dithiothreitol, pH 6.8, 0.01 mM Cbz-Ala-Ala-Asn-7-amido-4-methylcoumarin as substrate) [Goetz 2008]; 0.000031 mM for Cbz-Ala-Ala-azaAsn-CH=CH-COOEt (pH 6.8, 25°C) [Ovat 2009]; 0.00004 mM for Piz-Ala-Ala-azaAsn-CH=CH-CON(CH3)CH2-1-naphthyl (pH 6.8, 25°C) [Ovat 2009]; 0.000045 mM for Mu-Ala-Ala-azaAsn-CH=CH-CON(CH2-1-naphthyl)2 (pH 6.8, 25°C) [Ovat 2009]; 0.000045 mM for Boc-Piz-Ala-Ala-azaAsn-CH=CH-COOBzl (pH 6.8, 25°C) [Ovat 2009]; 0.000045 mM for Boc-Piz-Ala-Ala-azaAsn-CH=CH-CON(Bzl)2 (pH 6.8, 25°C) [Ovat 2009]; 0.00005 mM for Cbz-Piz-Ala-Ala-azaAsn-CH=CH-CON(CH2-1-naphthyl)2 (pH 6.8, 25°C) [Ovat 2009]; 0.000057 mM for Pip-Ala-Ala-azaAsn-CH=CH-CON(CH2-1-naphthyl)2 (pH 6.8, 25°C) [Ovat 2009]; 0.000058 mM for Boc-Piz-Ala-Ala-azaAsn-CH=CH-CON(CH3)CH2-1-naphthyl (pH 6.8, 25°C) [Ovat 2009]; 0.00006 mM for Mu-Ala-Ala-azaAsn-EP(S,S)-CONHCH2-1-naphthyl (pH 6.8, 25°C) [Ovat 2009]; 0.000068 mM for Boc-Piz-Ala-Ala-azaAsn-CH=CH-CON(CH2-1-naphthyl)2 (pH 6.8, 25°C) [Ovat 2009]; 0.00007 mM for Piz-Ala-Ala-azaAsn-CH=CH-CON(CH2-1-naphthyl)2 (pH 6.8, 25°C) [Ovat 2009]; 0.00007 mM for Cbz-Piz-Ala-Ala-azaAsn-CH=CH-COOEt (pH 6.8, 25°C) [Ovat 2009]; 0.00007 mM for Cbz-Piz-Ala-Ala-azaAsn-CH=CH-CON(CH3)CH2-1-naphthyl (pH 6.8, 25°C) [Ovat 2009]; 0.000072 mM for Pip-Ala-Ala-azaAsn-EP(S,S)-CON(Bzl)2 (pH 6.8, 25°C) [Ovat 2009]; 0.00008 mM for Pip-Ala-Ala-azaAsn-CH=CH-COOEt (pH 6.8, 25°C) [Ovat 2009]; 0.00008 mM for Pip-Ala-Ala-azaAsn-CH=CH-CON(Bzl)2 (pH 6.8, 25°C) [Ovat 2009]; 0.00008 mM for Boc-Piz-Ala-Ala-azaAsn-CH=CH-COOEt (pH 6.8, 25°C) [Ovat 2009]; 0.00008 mM for Boc-Piz-Ala-Ala-azaAsn-EP(S,S)-CON(Bzl)2 (pH 6.8, 25°C) [Ovat 2009]; 0.00009 mM for Piz-Ala-Ala-azaAsn-CH=CH-CON(Bzl)2 (pH 6.8, 25°C) [Ovat 2009]; 0.00009 mM for Mu-Ala-Ala-azaAsn-EP(S,S)-CON(Bzl)2 (pH 6.8, 25°C) [Ovat 2009]; 0.0001 mM for Pip-Ala-Ala-azaAsn-CH=CH-CON(Bzl)-CH2-1-naphthyl (pH 6.8, 25°C) [Ovat 2009]; 0.0001 mM for Cbz-Ala-Val-azaAsn-CH=CH-COOEt (pH 6.8, 25°C) [Ovat 2009]; 0.000101 mM for Mu-Ala-Ala-azaAsn-CH=CH-COOEt (pH 6.8, 25°C) [Ovat 2009]; 0.000103 mM for Mu-Ala-Ala-azaAsn-CH=CH-CO-tetrahydroisoquinoline (pH 6.8, 25°C) [Ovat 2009]
IC50 in Schistosoma mansoni: 0.000138 mM for Cbz-Ala-Val-azaAsn-CH=CH-CO-tetrahydroquinoline (pH 6.8, 25°C) [Ovat 2009]; 0.00015 mM for Piz-Ala-Ala-azaAsn-EP(S,S)-CON(Bzl)2 (pH 6.8, 25°C) [Ovat 2009]; 0.00016 mM for Pip-Ala-Ala-azaAsn-EP(S,S)-CONHCH2-1-naphthyl (pH 6.8, 25°C) [Ovat 2009]; 0.00022 mM for Pip-Ala-Ala-azaAsn-EP(S,S)-COOEt (pH 6.8, 25°C) [Ovat 2009]; 0.00025 mM for Piz-Ala-Ala-azaAsn-CH=CH-COOBzl (pH 6.8, 25°C) [Ovat 2009]; 0.00028 mM for Cbz-Ala-Ile-azaAsn-CH=CH-COOEt (pH 6.8, 25°C) [Ovat 2009]; 0.0003 mM for Piz-Ala-Ala-azaAsn-CH=CH-COOEt (pH 6.8, 25°C) [Ovat 2009]; 0.0006 mM for Pip-Ala-azaAsn-CH=CH-CO-tetrahydroisoquinoline (pH 6.8, 25°C) [Ovat 2009]; 0.00075 mM for Mu-Ala-azaAsn-CH=CH-CO-tetrahydroisoquinoline (pH 6.8, 25°C) [Ovat 2009]; 0.00075 mM for Cbz-Piz-Ala-azaAsn-CH=CH-CO-tetrahydroquinoline (pH 6.8, 25°C) [Ovat 2009]; 0.00075 mM for Cbz-Piz-Ala-azaAsn-CH=CH-CO-tetrahydroisoquinoline (pH 6.8, 25°C) [Ovat 2009]; 0.00075 mM for Pip-Ala-Ala-azaAsn-CH=CH-CONHCH2CH2Ph (pH 6.8, 25°C) [Ovat 2009]; 0.00105 mM for Cbz-Ala-Val-azaAsn-CH=CH-CONHCH2-1-naphthyl (pH 6.8, 25°C) [Ovat 2009]; 0.00145 mM for Mu-Ala-Ala-azaAsn-CH=CH-CONHCH2CH2CH2Ph (pH 6.8, 25°C) [Ovat 2009]
KM in Schistosoma mansoni: 0.07 mM for acetyl-Thr-Ala-Asn-4-methylcoumarin-7-amide (pH 5.5, 25°C) [Mathieu 2002]; 0.09 mM for benzyloxycarbonyl-Ala-Ala-Asn-4-methylcoumarin-7-amide (pH 5.5, 25°C) [Mathieu 2002]; 0.286 mM for acetyl-Pro-Thr-Asn-4-methylcoumarin-7-amide (pH 5.5, 25°C) [Mathieu 2002]
Specific activity in Schistosoma mansoni: expression of the SmAE gene in adult Schistosoma mansoni suppressed by RNA interference, full processing and activity of cathepsin B1 in the absence of detectable SmAE protein observed, experimental data indicate that schistosome legumain is not essential to activate cathepsin B1 in vivo [Krautz-Peterson 2008]
Localisation in Schistosoma mansoni: extracellular (the enzyme is secreted into the digestive tract of host animals) [Brindley 2004]
Source tissue in Schistosoma mansoni: activity only in adult worms [Brindley 2004]; schistosomulum (6-week-old, male parasites) [Krautz-Peterson 2008]
Post-translational modification in Schistosoma mansoni: proteolytic modification (autoactivation) [Brindley 2004]; proteolytic modification (autoactivation at 37°C, pH 4.5) [Brindley 2004]
Variants in Schistosoma mansoni: N197C (site-directed mutagenesis, the mutation renders the enzyme of Sm32 active) [Mathieu 2002]
Subunits in Schistosoma mansoni: x * 32000, SDS-PAGE, x * 50000, amino acid sequence calculation [Brindley 2004]; x * 32000, SDS-PAGE, x * 50000, amino acid sequence calculation of the proenzyme [Brindley 2004]; structure analysis, overview [Brindley 2004]; x * 32000, SDS-PAGE, no signals after RNA interference of the SMAE gene encoding schistosome legumain [Krautz-Peterson 2008]
Molecular weight in Schistosoma mansoni: 32000 Da (x * 32000, SDS-PAGE, x * 50000, amino acid sequence calculation) [Brindley 2004]; 32000 Da (x * 32000, SDS-PAGE, x * 50000, amino acid sequence calculation of the proenzyme) [Brindley 2004]; 50000 Da (x * 32000, SDS-PAGE, x * 50000, amino acid sequence calculation) [Brindley 2004]; 50000 Da (x * 32000, SDS-PAGE, x * 50000, amino acid sequence calculation of the proenzyme) [Brindley 2004]; 32000 Da (x * 32000, SDS-PAGE, no signals after RNA interference of the SMAE gene encoding schistosome legumain) [Krautz-Peterson 2008]
pH optimum in Schistosoma mansoni: 5.5 (assay at) [Mathieu 2002]; 6.8 [Brindley 2004]; aza-peptide Michael acceptors react with dithiothreitol in the assay buffer at variable rates depending on pH and the nature of the substituents on the double bond, lowering the pH of the assay decreases the rate of reactivity dramatically [Goetz 2008]
pH range in Schistosoma mansoni: 5.5-6.8 (recombinant enzyme) [Brindley 2004]
Temperature optimum in Schistosoma mansoni: 25 °C (assay at) [Mathieu 2002]; 37-45 °C [Brindley 2004]
Cloning in Schistosoma mansoni: expression as beta-galactosidase fusion protein in Escherichia coli, the recombinant enzyme shows hemoglobinase activity, the N197 enzyme form might not be the active one, but the C197 form [Brindley 2004]; expression of C197 in Pichia pastoris, expression as beta-galactosidase fusion protein in Escherichia coli, the recombinant enzyme shows hemoglobinase activity, the N197 enzyme form might not be the active one, but the C197 form [Brindley 2004]; expressed in Escherichia coli, RNA interference applied to silence expression of the SmAE gene encoding schistosome legumain [Krautz-Peterson 2008]; expressed in Pichia pastoris [Goetz 2008, Ovat 2009]
Purification in Schistosoma mansoni: native enzyme to homogeneity [Brindley 2004]; soluble recombinant C197 from Pichia pastoris, native enzyme to homogeneity [Brindley 2004]; SDS-PAGE [Krautz-Peterson 2008]
Names used in Schistosoma mansoni: Asparaginyl endopeptidase [Mathieu 2002, Krautz-Peterson 2008, Goetz 2008, Ovat 2009]; Antigen SM32 [Brindley 2004]; C197 legumain [Brindley 2004]; c197 Sm32 [Brindley 2004]; hemoglobinase [Brindley 2004]; the enzyme belongs to the C13 peptidase family [Brindley 2004]; N197 legumain [Brindley 2004]; schistosome legumain [Brindley 2004, Krautz-Peterson 2008]; Sm32 [Brindley 2004]; SmAE protein [Krautz-Peterson 2008]; legumain [Goetz 2008, Ovat 2009]; SmAE [Goetz 2008]

Protein in Ixodes ricinus: Q6PRC7 (adult females) [Sojka 2007]; studied in [Goetz 2008, Ovat 2009]
Substrates and products in Ixodes ricinus: benzyloxycarbonyl-Ala-Ala-Asn-4-methylcoumarin-7-amide + H2O -> benzyloxycarbonyl-Ala-Ala-Asn + 7-amino-4-methylcoumarin (activity of recombinant protein determined) [Sojka 2007]; cathepsin B proform + H2O -> activated cathepsin B (trans-processing and activation of the zymogen form of Schistosoma mansoni cathepsin B1 indicated) [Sojka 2007]; Hemoglobin + H2O -> ? (degradation of human hemoglobin to a major product of 4000 Dalton at pH 4.5, less efficiency at pH 6.0, yielding two products at 6000 and 4000 Dalton, no reaction at pH 7.0 observed, strict specificity for Asn at P1 shown) [Sojka 2007]; Cbz-Ala-Ala-Asn-7-amido-4-methylcoumarin + H2O -> Cbz-Ala-Ala-Asn + 7-amino-4-methylcoumarin [Goetz 2008]; Cbz-Ala-Ala-azaAsn-7-amido-4-methyl-coumarin + H2O -> ? [Ovat 2009]
Inhibitors (-) in Ixodes ricinus: N-[(benzyloxy)carbonyl]-L-alanyl-N-[(1S,3E)-1-(2-amino-2-oxoethyl)-5-[methyl(naphthalen-1-yl)amino]-2,5-dioxopent-3-en-1-yl]-L-alaninamide (i.e. aza-peptide Michael acceptor Aza-Asn-11a, inhibition of trans-processing and activation of the zymogen form of Schistosoma mansoni cathepsin B1 by prior incubation with the legumain-specific inhibitor Aza-Asn-11a, reaction in CPS buffer, pH 5.5 for 30 min) [Sojka 2007]; N-[(2S)-1-{2-(2-amino-2-oxoethyl)-2-[(2E)-4-oxo-4-phenylbut-2-enoyl]hydrazinyl}-1-oxopropan-2-yl]-N2-[(benzyloxy)carbonyl]-L-alaninamide [Goetz 2008]; N-[(2S)-1-{2-(2-amino-2-oxoethyl)-2-[(2E,4E)-hexa-2,4-dienoyl]hydrazinyl}-1-oxopropan-2-yl]-N2-[(benzyloxy)carbonyl]-L-alaninamide [Goetz 2008]; N2-(N-benzyloxycarbonylalanylalanyl)-N1-carbamoylmethyl-N1-trans-(3-(1,3-dihydroisoindol-2-ylcarbonyl)propenoyl)hydrazine [Goetz 2008]; N2-(N-benzyloxycarbonylalanylalanyl)-N1-carbamoylmethyl-N1-trans-(3-(1-piperidylcarbonyl)propenoyl)hydrazine [Goetz 2008]; N2-(N-benzyloxycarbonylalanylalanyl)-N1-carbamoylmethyl-N1-trans-(3-(2,3-dihydroindol-1-ylcarbonyl)propenoyl)hydrazine [Goetz 2008]; N2-(N-benzyloxycarbonylalanylalanyl)-N1-carbamoylmethyl-N1-trans-(3-(2-furyl)propenoyl)hydrazine [Goetz 2008]; N2-(N-benzyloxycarbonylalanylalanyl)-N1-carbamoylmethyl-N1-trans-(3-(3,4-dihydro-1H-quinolin-2-ylcarbonyl)propenoyl)hydrazine [Goetz 2008]; N2-(N-benzyloxycarbonylalanylalanyl)-N1-carbamoylmethyl-N1-trans-(3-(3,4-dihydro-2H-quinolin-1-ylcarbonyl)propenoyl)hydrazine [Goetz 2008]; N2-(N-benzyloxycarbonylalanylalanyl)-N1-carbamoylmethyl-N1-trans-(3-(3-pyridyl)propenoyl)hydrazine [Goetz 2008]; N2-(N-benzyloxycarbonylalanylalanyl)-N1-carbamoylmethyl-N1-trans-(3-(4-fluorobenzyl)carbamoylpropenoyl)hydrazine [Goetz 2008]; N2-(N-benzyloxycarbonylalanylalanyl)-N1-carbamoylmethyl-N1-trans-(3-(4-phenyl-5,6-dihydro-2H-pyridin-1-ylcarbonyl)propenoyl)hydrazine [Goetz 2008]; N2-(N-benzyloxycarbonylalanylalanyl)-N1-carbamoylmethyl-N1-trans-(3-(methyl-1-naphthylmethylcarbamoyl)propenoyl)hydrazine [Goetz 2008]; N2-(N-benzyloxycarbonylalanylalanyl)-N1-carbamoylmethyl-N1-trans-(3-(methylphenethylcarbamoyl)propenoyl)hydrazine [Goetz 2008]; N2-(N-benzyloxycarbonylalanylalanyl)-N1-carbamoylmethyl-N1-trans-(3-(methylphenylcarbamoyl)propenoyl)hydrazine [Goetz 2008]; N2-(N-benzyloxycarbonylalanylalanyl)-N1-carbamoylmethyl-N1-trans-(3-benzylcarbamoylpropenoyl)hydrazine [Goetz 2008]; N2-(N-benzyloxycarbonylalanylalanyl)-N1-carbamoylmethyl-N1-trans-(3-benzylmethylcarbamoylpropenoyl)hydrazine [Goetz 2008]
Inhibitors (-) in Ixodes ricinus: N2-(N-benzyloxycarbonylalanylalanyl)-N1-carbamoylmethyl-N1-trans-(3-bis-(2-furylmethyl)carbamoylpropenoyl)hydrazine [Goetz 2008]; N2-(N-benzyloxycarbonylalanylalanyl)-N1-carbamoylmethyl-N1-trans-(3-dibenzylcarbamoylpropenoyl)hydrazine [Goetz 2008]; N2-(N-benzyloxycarbonylalanylalanyl)-N1-carbamoylmethyl-N1-trans-(3-dibutylcarbamoylpropenoyl)hydrazine [Goetz 2008]; N2-(N-benzyloxycarbonylalanylalanyl)-N1-carbamoylmethyl-N1-trans-(3-diethylcarbamoylpropenoyl)hydrazine [Goetz 2008]; N2-(N-benzyloxycarbonylalanylalanyl)-N1-carbamoylmethyl-N1-trans-(3-ethoxycarbonylpropenoyl)hydrazine [Goetz 2008]; N2-(N-benzyloxycarbonylalanylalanyl)-N1-carbamoylmethyl-N1-trans-(3-phenethylcarbamoylpropenoyl)hydrazine [Goetz 2008]; N2-(N-benzyloxycarbonylalanylalanyl)-N1-carbamoylmethyl-N1-trans-(3-phenylbenzylcarbamoylpropenoyl)hydrazine [Goetz 2008]; N2-(N-benzyloxycarbonylalanylalanyl)-N1-carbamoylmethyl-N1-trans-(3-phenylcarbamoylpropenoyl)hydrazine [Goetz 2008]; N2-(N-benzyloxycarbonylalanylalanyl)-N1-carbamoylmethyl-N1-trans-3-(N-methyl-N-(1-(N-methyl-N-phenethylcarbamoyl)phenylethyl)carbamoylpropenoyl)hydrazine [Goetz 2008]; N2-(N-benzyloxycarbonylalanylalanyl)-N1-trans-(3-benzyl(4-fluorobenzyl)carbamoylpropenoyl)-N1-carbamoylmethylhydrazine [Goetz 2008]; N2-(N-benzyloxycarbonylalanylalanyl)-N1-trans-(3-benzyl-1-naphthylmethylcarbamoylpropenoyl)-N1-carbamoylmethylhydrazine [Goetz 2008]; N2-(N-benzyloxycarbonylalanylalanyl)-N1-trans-(3-benzyl-2-naphthylmethylcarbamoylpropenoyl)-N1-carbamoylmethylhydrazine [Goetz 2008]; N2-(N-benzyloxycarbonylalanylalanyl)-N1-trans-(3-benzyloxycarbonylpropenoyl)-N1-carbamoylmethylhydrazine [Goetz 2008]; N2-(N-biotinylalanylalanyl)-N1-carbamoylmethyl-N1-trans-(3-ethoxycarbonylpropenoyl)hydrazine [Goetz 2008]; Boc-azaAsn-CH=CH-COOEt [Ovat 2009]; Boc-Piz-Ala-Ala-azaAsn-CH=CH-CON(Bzl)2 [Ovat 2009]; Boc-Piz-Ala-Ala-azaAsn-CH=CH-CON(CH2-1-naphthyl)2 [Ovat 2009]; Boc-Piz-Ala-Ala-azaAsn-CH=CH-CON(CH3)CH2-1-naphthyl [Ovat 2009]; Boc-Piz-Ala-Ala-azaAsn-CH=CH-COOBzl [Ovat 2009]; Boc-Piz-Ala-Ala-azaAsn-CH=CH-COOEt [Ovat 2009]; Boc-Piz-Ala-Ala-azaAsn-EP(S,S)-CON(Bzl)2 [Ovat 2009]; Cbz-Ala-Ala-azaAsn-CH=CH-COOEt [Ovat 2009]; Cbz-Ala-Ile-azaAsn-CH=CH-COOEt [Ovat 2009]; CBZ-Ala-Phe-azaAsn-CH=CH-CO-tetrahydroisoquinoline [Ovat 2009]; CBZ-Ala-Phe-azaAsn-CH=CH-CONHCH2-furyl [Ovat 2009]; Cbz-Ala-Val-azaAsn-CH=CH-CO-tetrahydroquinoline [Ovat 2009]; Cbz-Ala-Val-azaAsn-CH=CH-CONHCH2-1-naphthyl [Ovat 2009]; Cbz-Ala-Val-azaAsn-CH=CH-COOEt [Ovat 2009]
Inhibitors (-) in Ixodes ricinus: Cbz-Piz-Ala-Ala-azaAsn-CH=CH-CON(CH2-1-naphthyl)2 [Ovat 2009]; Cbz-Piz-Ala-Ala-azaAsn-CH=CH-CON(CH3)CH2-1-naphthyl [Ovat 2009]; Cbz-Piz-Ala-Ala-azaAsn-CH=CH-COOEt [Ovat 2009]; Cbz-Piz-Ala-azaAsn-CH=CH-CO-tetrahydroisoquinoline [Ovat 2009]; Cbz-Piz-Ala-azaAsn-CH=CH-CO-tetrahydroquinoline [Ovat 2009]; Mu-Ala-Ala-azaAsn-CH=CH-CO-tetrahydroisoquinoline [Ovat 2009]; Mu-Ala-Ala-azaAsn-CH=CH-CON(CH2-1-naphthyl)2 [Ovat 2009]; Mu-Ala-Ala-azaAsn-CH=CH-COOEt [Ovat 2009]; Mu-Ala-Ala-azaAsn-EP(S,S)-CON(Bzl)2 [Ovat 2009]; Mu-Ala-Ala-azaAsn-EP(S,S)-CONHCH2-1-naphthyl [Ovat 2009]; Mu-Ala-azaAsn-CH=CH-CO-tetrahydroisoquinoline [Ovat 2009]; Pip-Ala-Ala-azaAsn-CH=CH-CON(Bzl)-CH2-1-naphthyl [Ovat 2009]; Pip-Ala-Ala-azaAsn-CH=CH-CON(Bzl)2 [Ovat 2009]; Pip-Ala-Ala-azaAsn-CH=CH-CON(CH2-1-naphthyl)2 [Ovat 2009]; Pip-Ala-Ala-azaAsn-CH=CH-CONHCH2CH2Ph [Ovat 2009]; Pip-Ala-Ala-azaAsn-CH=CH-COOEt [Ovat 2009]; Pip-Ala-Ala-azaAsn-EP(S,S)-CON(Bzl)2 [Ovat 2009]; Pip-Ala-Ala-azaAsn-EP(S,S)-CONHCH2-1-naphthyl [Ovat 2009]; Pip-Ala-Ala-azaAsn-EP(S,S)-COOEt [Ovat 2009]; Pip-Ala-azaAsn-CH=CH-CO-tetrahydroisoquinoline [Ovat 2009]; Piz-Ala-Ala-azaAsn-CH=CH-CON(Bzl)2 [Ovat 2009]; Piz-Ala-Ala-azaAsn-CH=CH-CON(CH2-1-naphthyl)2 [Ovat 2009]; Piz-Ala-Ala-azaAsn-CH=CH-CON(CH3)CH2-1-naphthyl [Ovat 2009]; Piz-Ala-Ala-azaAsn-CH=CH-COOBzl [Ovat 2009]; Piz-Ala-Ala-azaAsn-CH=CH-COOEt [Ovat 2009]; Piz-Ala-Ala-azaAsn-EP(S,S)-CON(Bzl)2 [Ovat 2009]
IC50 in Ixodes ricinus: IC50 concentration of the aza-peptide Michael acceptor Aza-Asn-11a in a range of about 500 nM determined [Sojka 2007]; for N-[(2S)-1-{2-(2-amino-2-oxoethyl)-2-[(2E)-4-oxo-4-phenylbut-2-enoyl]hydrazinyl}-1-oxopropan-2-yl]-N2-[(benzyloxy)carbonyl]-L-alaninamide (IC50 is above 0.02 mM, 0.1 M citrate phosphate, 4 mM dithiothreitol, pH 5.5, 0.1 mM Cbz-Ala-Ala-Asn-7-amido-4-methylcoumarin as substrate) [Goetz 2008]; for N2-(N-benzyloxycarbonylalanylalanyl)-N1-carbamoylmethyl-N1-trans-(3-(3-pyridyl)propenoyl)hydrazine (IC50 is above 0.15 mM, 0.1 M citrate phosphate, 4 mM dithiothreitol, pH 5.5, 0.1 mM Cbz-Ala-Ala-Asn-7-amido-4-methylcoumarin as substrate) [Goetz 2008]; for N2-(N-benzyloxycarbonylalanylalanyl)-N1-trans-(3-benzyloxycarbonylpropenoyl)-N1-carbamoylmethylhydrazine (IC50 is below 0.000001 mM, 0.1 M citrate phosphate, 4 mM dithiothreitol, pH 5.5, 0.1 mM Cbz-Ala-Ala-Asn-7-amido-4-methylcoumarin as substrate) [Goetz 2008]; for N2-(N-benzyloxycarbonylalanylalanyl)-N1-carbamoylmethyl-N1-trans-(3-benzylmethylcarbamoylpropenoyl)hydrazine (IC50 is below 0.000001 mM, 0.1 M citrate phosphate, 4 mM dithiothreitol, pH 5.5, 0.1 mM Cbz-Ala-Ala-Asn-7-amido-4-methylcoumarin as substrate) [Goetz 2008]; for N2-(N-benzyloxycarbonylalanylalanyl)-N1-carbamoylmethyl-N1-trans-(3-phenylbenzylcarbamoylpropenoyl)hydrazine (IC50 is below 0.000001 mM, 0.1 M citrate phosphate, 4 mM dithiothreitol, pH 5.5, 0.1 mM Cbz-Ala-Ala-Asn-7-amido-4-methylcoumarin as substrate) [Goetz 2008]; 0.0000018 mM for N2-(N-benzyloxycarbonylalanylalanyl)-N1-carbamoylmethyl-N1-trans-(3-(methylphenylcarbamoyl)propenoyl)hydrazine (0.1 M citrate phosphate, 4 mM dithiothreitol, pH 5.5, 0.1 mM Cbz-Ala-Ala-Asn-7-amido-4-methylcoumarin as substrate) [Goetz 2008]; 0.0000025 mM for N2-(N-benzyloxycarbonylalanylalanyl)-N1-carbamoylmethyl-N1-trans-(3-(3,4-dihydro-1H-quinolin-2-ylcarbonyl)propenoyl)hydrazine (0.1 M citrate phosphate, 4 mM dithiothreitol, pH 5.5, 0.1 mM Cbz-Ala-Ala-Asn-7-amido-4-methylcoumarin as substrate) [Goetz 2008]; 0.0000028 mM for N2-(N-biotinylalanylalanyl)-N1-carbamoylmethyl-N1-trans-(3-ethoxycarbonylpropenoyl)hydrazine (0.1 M citrate phosphate, 4 mM dithiothreitol, pH 5.5, 0.1 mM Cbz-Ala-Ala-Asn-7-amido-4-methylcoumarin as substrate) [Goetz 2008]; 0.000004 mM for N2-(N-benzyloxycarbonylalanylalanyl)-N1-carbamoylmethyl-N1-trans-(3-(3,4-dihydro-2H-quinolin-1-ylcarbonyl)propenoyl)hydrazine (0.1 M citrate phosphate, 4 mM dithiothreitol, pH 5.5, 0.1 mM Cbz-Ala-Ala-Asn-7-amido-4-methylcoumarin as substrate) [Goetz 2008]

References:
[Mathieu 2002] Mathieu, M.A.; Bogyo, M.; Caffrey, C.R.; Choe, Y.; Lee, J.; Chapman, H.; Sajid, M.; Craik, C.S.; McKerrow, J.H. Substrate specificity of schistosome versus human legumain determined by P1-P3 peptide libraries (2002), Mol. Biochem. Parasitol., 121, 99-105.
[Brindley 2004] Brindley, P.J.; Dalton, J.P. Schistosome legumain (2004), Handbook of Proteolytic Enzymes (Barrett, A. J. , Rawlings, N. D. , Woessner, J. F. , eds. )Academic Press, 2, 1305-1310.
[Sojka 2007] Sojka, D.; Hajdusek, O.; Dvorak, J.; Sajid, M.; Franta, Z.; Schneider, E.L.; Craik, C.S.; Vancova, M.; Buresova, V.; Bogyo, M.; Sexton, K.B.; McKerrow, J.H.; Caffrey, C.R.; Kopacek, P. IrAE: an asparaginyl endopeptidase (legumain) in the gut of the hard tick Ixodes ricinus (2007), Int. J. Parasitol., 37, 713-724.
[Krautz-Peterson 2008] Krautz-Peterson, G.; Skelly, P.J. Schistosome asparaginyl endopeptidase (legumain) is not essential for cathepsin B1 activation in vivo (2008), Mol. Biochem. Parasitol., 159, 54-58.
[Goetz 2008] Goetz, M.G.; James, K.E.; Hansell, E.; Dvorak, J.; Seshaadri, A.; Sojka, D.; Kopacek, P.; McKerrow, J.H.; Caffrey, C.R.; Powers, J.C. Aza-peptidyl Michael acceptors. A new class of potent and selective inhibitors of asparaginyl endopeptidases (legumains) from evolutionarily diverse pathogens (2008), J. Med. Chem., 51, 2816-2832.
[Ovat 2009] Ovat, A.; Muindi, F.; Fagan, C.; Brouner, M.; Hansell, E.; Dvorak, J.; Sojka, D.; Kopacek, P.; McKerrow, J.H.; Caffrey, C.R.; Powers, J.C. Aza-peptidyl Michael acceptor and epoxide inhibitors--potent and selective inhibitors of Schistosoma mansoni and Ixodes ricinus legumains (asparaginyl endopeptidases) (2009), J. Med. Chem., 52, 7192-7210.
[Dall 2016] Dall, E.; Brandstetter, H. Structure and function of legumain in health and disease (2016), Biochimie, 122, 126-150 .